Organism: SARSCoV1
Source: PhosphoSitePlus regulatory sites

Modified sites with a known effect (1):
- S1243 phosphorylation: CKFDEDDsEPVLKGV | function: intracellular localization | note: retention of spike (S) glycoprotein at cell surface | PMID 16099010

Protein: S
UniProt: P59594
